# 2-Furoate
KEGG compound C01546
Also called: 2-Furoic acid; 2-Furancarboxylic acid; Pyromucic acid

Properties:
  Formula: C5H4O3
  Exact mass: 112.0160
  Mol weight: 112.08

Reactions:
  ATP + 2-Furoate + CoA <=> AMP + Diphosphate + 2-Furoyl-CoA (R02986, EC 6.2.1.31)
  Furfural + H2O + Oxygen <=> 2-Furoate + Hydrogen peroxide (R10212)
  2,5-Furandicarboxylate <=> 2-Furoate + CO2 (R10213)

Pathways:
  Furfural degradation (map00365)
  Metabolic pathways (map01100)
  Microbial metabolism in diverse environments (map01120)

Cross-references:
  CAS: 88-14-2
  PubChem: 4705
  ChEBI: 16739 30845
  KNApSAcK: C00000151
  PDB-CCD: FOA[PDBj]
  NIKKAJI: J4.288I
